Organism: Homo sapiens
Source: CORUM
Cell line: HEK293 cells; SY5Y cells
Purification: anti tag coimmunoprecipitation; cosedimentation through density gradient
Reference: PMID 23333276

Subunits (3):
- RET (ret proto-oncogene): Proto-oncogene tyrosine-protein kinase receptor Ret
- GFRA1 (GDNF family receptor alpha 1): GDNF family receptor alpha-1
- SORL1 (sortilin related receptor 1): Sortilin-related receptor

Complex: GFRA1-RET-SORL1 complex
The SorLA-GFRalpha1 complex (corum: 10293) targets RET for endocytosis. In the presence of SorLA complex formation of RET and GFRalpha1 is induced. SorLa is necessary for regulating the subcellular distribution of GFRalpha1-RET complex.
Synonyms: SorLA-GFRalpha1-RET complex
Functions: protein targeting to lysosome; brain-derived neurotrophic factor receptor signaling pathway
